RHEA:33347: 2-iminoacetate + H2O = glyoxylate + NH4(+)

Left side:
- 2-iminoacetate [dehydroglycine zwitterion]: CHEBI:77846; formula C2H3NO2, charge 0; SMILES [NH2+]=CC(=O)[O-]
- H2O [water]: CHEBI:15377; formula H2O, charge 0; SMILES O
Right side:
- glyoxylate: CHEBI:36655; formula C2HO3, charge -1; SMILES O=CC(=O)[O-]
- NH4(+) [ammonium]: CHEBI:28938; formula H4N, charge 1; SMILES [NH4+]
Reaction SMILES (left to right): [NH2+]=CC(=O)[O-].[H]O[H]>>[H]C(=O)C(=O)[O-].[H][N+]([H])([H])[H]
Status: approved, chemically balanced.
Cross-references: MetaCyc RXN-13329; KEGG R10245
Comment: RHEA:33347 part of RHEA:11532.

Literature: PMID:11744710, PMID:9827558
